# POLG2
Type: protein
Organism: Homo sapiens
Identifier: Q9UHN1
Protein name: DNA polymerase subunit gamma-2

Curated causal relations that act on it:
1. clofarabine (chemical) down-regulates the activity of POLG2 by chemical inhibition.
  Evidence (PMID 1707752; Homo sapiens): Effects of 2-Chloro-9-(2-deoxy-2-fluoro-β-d-arabinofuranosyl)adenine on K562 Cellular Metabolism and the Inhibition of Human Ribonucleotide Reductase and DNA Polymerases by Its 5′-Triphosphate.The effect of Cl-F-ara-ATP on human DNA polymerases alpha, beta, and gamma isolated from K562 cells grown in culture was determined and compared with those of Cl-dATP and 9-beta-D-arabinofuranosyl-2-fluoroadenine triphosphate (F-ara-ATP). Cl-F-ara-ATP was a potent inhibitor of DNA polymerase alpha.Cl-F-ara-ATP was not a potent inhibitor of DNA polymerase beta, DNA polymerase gamma, or DNA primase.